Functional Compensation of Primary and Secondary Metabolites by Duplicate Genes in Arabidopsis thaliana
Functional Compensation of Primary and Secondary Metabolites by Duplicate Genes in Arabidopsis thaliana. Kousuke Hanada, et al. Mol Biol Evol. 2011 Jan;28(1):377-382. PMC3002239, F1

Metabolic pathways in 35 metabolites in Arabidopsis. (A) Open circles and dots denote chemical compounds and enzyme reactions, respectively. The chemical compounds of 17 amino acids (red circles) were quantified in this study. All metabolic pathways synthesized by less than five enzyme reactions from the 17 amino acids are shown in this figure. All the pathways were collected from the TAIR Aracyc database (version 5.0). As small molecules, including water, O2, ATP, NADP, NADPH, polyphosphates, CO2, H+, phosphates, ADP, UDP, Co-A, NAD, NADH, AMP, and Acetyl-CoA, are involved in many reactions or are used as carriers for transferring electrons, they were excluded from this map. (B) As an example of the structure of a metabolic pathway, two reactions as a minimum metabolic pathway from Gly to Trp are shown. (C) Metabolic pathway of 18 secondary metabolites in Arabidopsis. The chemical compounds shown in red were quantified in this study. Abbreviation of each metabolite is shown in supplementary table S1, Supplementary Material online. The metabolic pathways are modified from .

Automatic matches of the figure's words to Homo sapiens gene names (unchecked): TYRP1, PTPN5
